RHEA:46408: sn-2 acyl-lipid omega-3 desaturase (ferredoxin)

Enzyme classification: EC 1.14.19.35, sn-2 acyl-lipid omega-3 desaturase (ferredoxin)
Equation: a (9Z,12Z)-octadecadienoyl-containing glycerolipid + 2 reduced [2Fe-2S]-[ferredoxin] + O2 + 2 H(+) = (9Z,12Z,15Z)-octadecatrienoyl-containing glycerolipid + 2 oxidized [2Fe-2S]-[ferredoxin] + 2 H2O
Left side:
- a (9Z,12Z)-octadecadienoyl-containing glycerolipid [linoleoyl-containing glycerolipid]: CHEBI:88351; formula C18H31OR, charge 0; SMILES *C(=O)CCCCCCC/C=C\C/C=C\CCCCC
- O2 [dioxygen]: CHEBI:15379; formula O2, charge 0; SMILES O=O
- 2 x reduced [2Fe-2S]-[ferredoxin]: GENERIC:10001; reactive part [2Fe-2S](1+) (CHEBI:33738)
- 2 x H(+) [hydron]: CHEBI:15378; formula H, charge 1; SMILES [H+]
Right side:
- (9Z,12Z,15Z)-octadecatrienoyl-containing glycerolipid [α-linolenoyl-containing glycerolipid]: CHEBI:90078; formula C18H29OR, charge 0; SMILES *C(=O)CCCCCCC/C=C\C/C=C\C/C=C\CC
- 2 x oxidized [2Fe-2S]-[ferredoxin]: GENERIC:10000; reactive part [2Fe-2S](2+) (CHEBI:33737)
- 2 x H2O [water]: CHEBI:15377; formula H2O, charge 0; SMILES O
Reaction SMILES (left to right): *C(=O)CCCCCCC/C=C\C/C=C\CCCCC.S1[Fe]S[Fe+]1.S1[Fe]S[Fe+]1.O=O.[H+].[H+]>>*C(=O)CCCCCCC/C=C\C/C=C\C/C=C\CC.S1[Fe+]S[Fe+]1.S1[Fe+]S[Fe+]1.[H]O[H].[H]O[H]
Status: approved, chemically balanced.
Gene Ontology function: GO:0102993 sn-2 acyl-lipid omega-3 desaturase (ferredoxin) activity
Cross-references: MetaCyc RXN-9667
General form of 3 reaction(s):
- 1-acyl-2-(9Z,12Z-octadecadienoyl)-3-[alpha-D-galactosyl-(1->6)-beta-D-galactosyl]-sn-glycerol + 2 reduced [2Fe-2S]-[ferredoxin] + O2 + 2 H(+) = 1-acyl-2-(9Z,12Z,15Z-octadecatrienoyl)-3-[alpha-D-galactosyl-(1->6)-beta-D-galactosyl]-sn-glycerol + 2 oxidized [2Fe-2S]-[ferredoxin] + 2 H2O (RHEA:66512)
- 1-(9Z,12Z-octadecadienoyl)-2-acyl-3-[alpha-D-galactosyl-(1->6)-beta-D-galactosyl]-sn-glycerol + 2 reduced [2Fe-2S]-[ferredoxin] + O2 + 2 H(+) = 1-(9Z,12Z,15Z-octadecatrienoyl)-2-acyl-3-[alpha-D-galactosyl-(1->6)-beta-D-galactosyl]-sn-glycerol + 2 oxidized [2Fe-2S]-[ferredoxin] + 2 H2O (RHEA:66516)
- 1-(9Z,12Z-octadecadienoyl)-2-acyl-3-[beta-D-galactosyl]-sn-glycerol + 2 reduced [2Fe-2S]-[ferredoxin] + O2 + 2 H(+) = 1-(9Z,12Z,15Z-octadecatrienoyl)-2-acyl-3-[beta-D-galactosyl]-sn-glycerol + 2 oxidized [2Fe-2S]-[ferredoxin] + 2 H2O (RHEA:66520)

Enzymes curated in Swiss-Prot (3 proteins, 2 organisms):
- Arabidopsis thaliana (Mouse-ear cress): FAD7, sn-2 acyl-lipid omega-3 desaturase (ferredoxin), chloroplastic (P46310; experimental; PMID:8226956); FAD8, Temperature-sensitive sn-2 acyl-lipid omega-3 desaturase (ferredoxin), chloroplastic (P48622; experimental; PMID:12232435)
- Helianthus annuus (Common sunflower): FAD7, sn-2 acyl-lipid omega-3 desaturase (ferredoxin), chloroplastic (Q56VS4; experimental; PMID:17064923)

Literature: PMID:8226956, PMID:17064923, PMID:12232435
